SynGO synapse annotation of Rps13
GO-CAM causal activity model. Organism: Rattus norvegicus.
Rationale: 14/5/2018 Pim rule: NAS_CPLX_2 rationale: Polyribosomes are present in dendritic spines (PMID:12165474, electron microscopy). The ribosome is the central holoenzyme in the process of "translation (GO:0006412)". RS13 is a generally accepted constituent of the ribosome that together with other ribosomal subunits contributes to the intrinsic activity of the ribosomal complex.. No functions of RS13 are known independent from the ribosomal complex. Inference to term "translation (GO:0006412)" occurs_in "postsynapse (GO:0098794:)" is trivial. C_ref CC: PMID:12165474 (dendritic spine head) P_inf CC: SynGO ID #613 P_inf CC additional: - Bayes et al.(2012), PMID:23071613, TableS1, prep:psd - Distler et al.(2014), PMID:25211037, Table S1, prep:synapse Complex membership: RS13 protein is a fixed member of the 40S ribosomal subunit complex. - Shown in crystal structure (PMID:28138070, see Fig.1, name: us15) - GO annotations to "structural constituent of ribosome (GO:0003735)" (ISO and IEA). Experimental description: "PSD fractions were prepared from rat forebrains largely as previously described (4, 9)." p. 21004
Gene products: Rps13

Annotated activities:
1. activity of Rps13 [author statement without traceable support: PMID 15020595]
   part of: translation at postsynapse [PMID 15020595]